Ahctf1: innate immunity interactions
Curated in InnateDB. Organism: Mus musculus.

- Eed interacts with Ahctf1 (physical association). coimmunoprecipitation, stem cell, embryo, PMID 24457600; affinity chromatography technology, PMID 24457600